CMP-pseudaminate biosynthesis

Source: MetaCyc pathway diagram

Processes:
1. UDP-N-acetyl-α-D-glucosamine => H2O + UDP-2-acetamido-2,6-dideoxy-β-L-arabino-hex-4-ulose
   catalysed by: WbjB; PseB; PseB (needs or is activated by NADP+) (inhibited by UDP-α-D-galactose); WbvB
2. UDP-2-acetamido-2,6-dideoxy-β-L-arabino-hex-4-ulose + glu <=> 2-oxoglutarate + UDP-4-amino-4,6-dideoxy-N-acetyl-β-L-altrosamine
   catalysed by: UDP-4-amino-4,6-dideoxy-N-acetyl-β-L-altrosamine transaminase; PseC
3. UDP-4-amino-4,6-dideoxy-N-acetyl-β-L-altrosamine + acetyl-CoA => coenzyme A + UDP-2,4-diacetamido-2,4,6-trideoxy-β-L-altropyranose + H+
   catalysed by: PseH
4. UDP-2,4-diacetamido-2,4,6-trideoxy-β-L-altropyranose + H2O => H+ + 2,4-diacetamido-2,4,6-trideoxy-β-L-altropyranose + UDP
   catalysed by: PseG
5. H2O + 2,4-diacetamido-2,4,6-trideoxy-β-L-altropyranose + phosphoenolpyruvate => phosphate + pseudaminate
   catalysed by: PseI (needs or is activated by Co2+, Mn2+)
6. CTP + pseudaminate => CMP-pseudaminate + diphosphate
   catalysed by: PseF

Identifier: PWY-6143
